Relations of Homo sapiens NUP85 in Comparative Toxicogenomics Database, through Pathway Commons
Gene-to-gene relations here were derived automatically, often by joining two papers through a shared chemical. They need not mean that one gene acts on the other.

NUP85 has its state changed by OGA.
NUP85 is affected by (-)-epigallocatechin 3-gallate [PMID 22079256]; acrolein [PMID 32699268]; all-trans-retinoic acid [PMID 33167477]; alpha-pinene [PMID 32699268]; benzo[a]pyrene diol epoxide I [PMID 19150397, 20382639]; benzo[e]pyrene [PMID 30157460]; bisphenol A [PMID 29275510, 34947998, 37567409]; copper(II) sulfate [PMID 19549813]; coumarin [PMID 35688186]; coumestrol [PMID 19167446]; deguelin [PMID 33512557]; enzyme inhibitor [PMID 23301498]; ivermectin [PMID 32959892]; methapyrilene [PMID 30157460]; ozone [PMID 32699268]; paracetamol [PMID 21420995]; paraquat [PMID 35182771]; piroxicam [PMID 21858171]; potassium chromate [PMID 22079256]; propanal [PMID 26079696]; quercetin [PMID 21632981]; rotenone [PMID 33512557]; sodium arsenite [PMID 28595984, 29361514, 33939924, 34032870]; valproic acid [PMID 23179753, 25979313]; volatile organic compound [PMID 32699268].
NUP85 is in a complex with CAPRIN1.